Reaction: Aflatoxin B1 diol = aflatoxin B1 exo-8,9-epoxide + H2O
Mass and charge balanced.
Compounds:
- Aflatoxin B1 diol (MNXM164503; chebi:82580), C17H14O8, charge 0, SMILES COC1=C2C3=C(C(=O)CC3)C(=O)OC2=C2C(=C1)O[C@H]1O[C@@H](O)[C@H](O)[C@@H]21
- aflatoxin B1 exo-8,9-epoxide (MNXM8257; chebi:30725), C17H12O7, charge 0, SMILES COC1=C2C3=C(C(=O)CC3)C(=O)OC2=C2C(=C1)O[C@H]1O[C@@H]3O[C@@H]3[C@@H]21
- H2O (WATER; mnx:WATER), H2O, charge 0, SMILES [H]O[H]

The same reaction in each source database:
- KEGG: Aflatoxin B1-exo-8,9-epoxide + H2O <=> Aflatoxin B1 diol
- ModelSEED: H2O + Aflatoxin B1-exo-8,9-epoxide = Aflatoxin B1 diol
- VMH: Water + aflatoxin B1 exo-8,9-epoxide => Aflatoxin B1 diol

Names: epoxide hydrolase; R09410; microsomal epoxide hydrolase
EC numbers: 3.3.2.9 (microsomal epoxide hydrolase)
Source identifiers: KEGG R09410, ModelSEED rxn16247, VMH HMR_7023
MetaNetX MNXR112834
